Organism: Corynebacterium efficiens YS-314
Source: RegPrecise 3
Regulator type: Transcription factor
Regulation mode: repressor
Size: 3 genes in 2 operons
Method: comparative genomics reconstruction; positions are relative to the first gene's start codon

Regulated operons:
- groL2. Sites: CTTGCACTCGACATGGGCGAGTGCTAG at -182 (score 6.7); TTAGCACTTACCTCGTATGAGTGCCAG at -148 (score 5.7). Genes: groL2 (CE2561): Heat shock protein 60 family chaperone GroEL.
- groS-groL1. Site: TTAGCACCCTTAGCGGTTGAGTGCTGG at -134 (score 5.3). Genes: groS (CE0601): Heat shock protein 60 family co-chaperone GroES; groL1 (CE0602): Heat shock protein 60 family chaperone GroEL.

Regulon: HrcA regulon
Biological process: Heat shock response
Effector: Heat shock
Regulator family: HrcA
Regulator locus tag: CE2190
Regulog: HrcA - Corynebacteriaceae
